Organism: Homo sapiens

Regulation collected from pathway and interaction resources:
- Signalling regulators without a cited paper, each acts on [this gene product]: TRIM24 [PhosphoPoint]
- ESR1 (Estrogen receptor) induces transcription of [this gene product] [DoRothEA-A, ExTRI, HTRI, HTRIdb, PAZAR, RegNetwork, TRED, TRRUST, DoRothEA confidence A; PMID 11682627, 14617632]
- E2F4 (Transcription factor E2F4) regulates transcription of [this gene product] [HTRIdb; PMID 17531812]
- hsa-miR-127 targets the mRNA of [this gene product] [miRTarBase; PMID 24517116]
- hsa-miR-29a-3p targets the mRNA of [this gene product] [miRTarBase; PMID 21880628]
- Binding partners, no direction known: BRD7 [HPRD, SPIKE; PMID 16169070]; CCDC90B [HPRD, SPIKE; PMID 16169070]; COPS6 [HPRD, SPIKE; PMID 16169070]; CRMP1 [HPRD, SPIKE; PMID 16169070]; ECH1 [HPRD, SPIKE; PMID 16169070]; EEF1A1 [HPRD, SPIKE; PMID 16169070]; ERG28 [HPRD, SPIKE; PMID 16169070]; GAPDH [HPRD, SPIKE; PMID 16169070, 16713569]; GBP2 [HPRD, SPIKE; PMID 16169070]; GDF9 [HPRD, SPIKE; PMID 16169070]; IGSF21 [HPRD, SPIKE; PMID 16169070, 17145710]; LRIF1 [HPRD, SPIKE; PMID 16169070]; MED31 [HPRD, SPIKE; PMID 16169070]; PLEKHM1 [HPRD, SPIKE; PMID 16169070]; PRPF40A [HPRD, SPIKE; PMID 16169070, 16713569]; SETDB1 [HPRD, SPIKE; PMID 16169070]; TLE1 [HPRD, SPIKE; PMID 16169070]; TP53 [HPRD, SPIKE; PMID 16169070, 16713569]; TRAF5 [HuRI, IntAct; PMID 25416956, 32296183]; UBR1 [HPRD, SPIKE; PMID 16169070]; UNC119 [HPRD, SPIKE; PMID 16169070]; XRCC6 [HPRD, SPIKE; PMID 16169070]; ZHX1 [HPRD, SPIKE; PMID 16169070, 16713569]

Intercellular roles and location: ecm, extracellular, intracellular

Target: SERPINB9
Identifier: P50453
Protein name: Serpin B9